GBA1 (Homo sapiens): relations recorded in KEGG
Pathway Commons derived these pairs by rule from the database's reactions. Any PMIDs belong to those reactions, and may not test the pair.

GBA1 catalyses a step that follows the step catalysed by GBA3; TREH.
GBA1 catalyses a step that precedes the step catalysed by GBA3.